Allantoicase (DAL2, YIR029W, UniProt P25335); also called Allantoate amidinohydrolase

Organism: Saccharomyces cerevisiae S288C
EC: 3.5.3.4
Location: Cytoplasmic
General function: Involved in allantoicase activity
Specific function: Utilization of purines as secondary nitrogen sources, when primary sources are limiting

Reactions:
Allantoic acid + water <=> Urea + Ureidoglycolic acid

Pathways:
Purine metabolism (ec00230)

Metabolites:
Urea; Allantoic acid; (S)-Ureidoglycolic acid; water

Gene Ontology:
Function: catalytic activity; hydrolase activity; hydrolase activity, acting on carbon-nitrogen (but not peptide) bonds; hydrolase activity, acting on carbon-nitrogen (but not peptide) bonds, in linear amidines; allantoicase activity

References:
PMID 1916277, PMID 1839481, PMID 9169870, PMID 15020593, PMID 15229895